Fatty acid elongation in Acinetobacter baumannii AB5075
Subsystem of Curated model of A. baumannii AB5075 (BioModels MODEL2406250009), a genome-scale metabolic model of Acinetobacter baumannii AB5075. It holds 23 reactions and 13 genes.
The model assigns no subsystems; reactions are grouped by the KEGG pathway of their KEGG reaction, so a group may be only a fragment of its pathway.

1. Acetyl-CoA C-acyltransferase (butanoyl-CoA) (r) (ACACT2r), EC 2.3.1.9, 2.3.1.16
   Acetyl-CoA + Butanoyl-CoA <-> 3-Oxohexanoyl-CoA + CoA  (cytosol)
   Genes: ABUW_1674 or ABUW_0638 or ABUW_0647 or ABUW_3573

2. 3-hydroxyacyl-CoA dehydrogenase (3-oxohexanoyl-CoA) (HACD2), EC 1.1.1.35, 1.1.1.211
   3-Oxohexanoyl-CoA + H+ + NADH <-> (S)-3-Hydroxyhexanoyl-CoA + NAD+  (cytosol)
   Genes: ABUW_2623

3. 3-hydroxyacyl-CoA dehydratase (3-hydroxyhexanoyl-CoA) (ECOAH2), EC 4.2.1.74, 4.2.1.17
   (S)-3-Hydroxyhexanoyl-CoA <-> H2O + Trans-Hex-2-enoyl-CoA  (cytosol)
   Genes: ABUW_3572 or ABUW_0488 or ABUW_3307 or ABUW_3779

4. 3-hydroxyacyl-CoA dehydrogenase (3-oxohexanoyl-CoA) (HACD2i), EC 1.1.1.35, 1.1.1.211
   (S)-3-Hydroxyhexanoyl-CoA + NAD+ -> 3-Oxohexanoyl-CoA + H+ + NADH  (cytosol)
   Genes: ABUW_1572 or ABUW_0681 or ABUW_3572

5. Acetyl-CoA C-acyltransferase (octanoyl-CoA) (r) (ACACT4r), EC 2.3.1.9, 2.3.1.16
   Acetyl-CoA + Octanoyl-CoA (n-C8:0CoA) <-> 3-Oxodecanoyl-CoA + CoA  (cytosol)
   Genes: ABUW_1674 or ABUW_0638 or ABUW_0647 or ABUW_3573

6. 3-hydroxyacyl-CoA dehydrogenase (3-oxodecanoyl-CoA) (HACD4), EC 1.1.1.35, 1.1.1.211
   3-Oxodecanoyl-CoA + H+ + NADH <-> (S)-3-Hydroxydecanoyl-CoA + NAD+  (cytosol)
   Genes: ABUW_2623

7. 3-hydroxyacyl-CoA dehydratase (3-hydroxydecanoyl-CoA) (ECOAH4), EC 4.2.1.74, 4.2.1.17
   (S)-3-Hydroxydecanoyl-CoA <-> Trans-Dec-2-enoyl-CoA + H2O  (cytosol)
   Genes: ABUW_3572 or ABUW_0488 or ABUW_3307 or ABUW_3779

8. 3-hydroxyacyl-CoA dehydrogenase (3-oxodecanoyl-CoA) (HACD4i), EC 1.1.1.35, 1.1.1.211
   (S)-3-Hydroxydecanoyl-CoA + NAD+ -> 3-Oxodecanoyl-CoA + H+ + NADH  (cytosol)
   Genes: ABUW_1572 or ABUW_0681 or ABUW_3572

9. Acetyl-CoA C-acyltransferase (dodecanoyl-CoA) (r) (ACACT6r), EC 2.3.1.9, 2.3.1.16
   Acetyl-CoA + Dodecanoyl-CoA (n-C12:0CoA) <-> 3-Oxotetradecanoyl-CoA + CoA  (cytosol)
   Genes: ABUW_1674 or ABUW_0638 or ABUW_0647 or ABUW_3573

10. 3-hydroxyacyl-CoA dehydrogenase (3-oxotetradecanoyl-CoA) (HACD6), EC 1.1.1.35, 1.1.1.211
   3-Oxotetradecanoyl-CoA + H+ + NADH <-> (S)-3-Hydroxytetradecanoyl-CoA + NAD+  (cytosol)
   Genes: ABUW_2623

11. 3-hydroxyacyl-CoA dehydratase (3-hydroxytetradecanoyl-CoA) (ECOAH6), EC 4.2.1.74, 4.2.1.17
   (S)-3-Hydroxytetradecanoyl-CoA <-> H2O + Trans-Tetradec-2-enoyl-CoA  (cytosol)
   Genes: ABUW_3572 or ABUW_0488 or ABUW_3307 or ABUW_3779

12. 3-hydroxyacyl-CoA dehydrogenase (3-oxotetradecanoyl-CoA) (HACD6i), EC 1.1.1.35, 1.1.1.211
   (S)-3-Hydroxytetradecanoyl-CoA + NAD+ -> 3-Oxotetradecanoyl-CoA + H+ + NADH  (cytosol)
   Genes: ABUW_1572 or ABUW_0681 or ABUW_3572

13. Acetyl-CoA C-acyltransferase (tetradecanoyl-CoA) (r) (ACACT7r), EC 2.3.1.9, 2.3.1.155, 2.3.1.16
   Acetyl-CoA + Tetradecanoyl-CoA (n-C14:0CoA) <-> 3-Oxohexadecanoyl-CoA + CoA  (cytosol)
   Genes: ABUW_1674 or ABUW_0638 or ABUW_0647 or ABUW_3573

14. 3-hydroxyacyl-CoA dehydrogenase (3-oxohexadecanoyl-CoA) (HACD7), EC 1.1.1.35, 1.1.1.211
   3-Oxohexadecanoyl-CoA + H+ + NADH <-> (S)-3-Hydroxyhexadecanoyl-CoA + NAD+  (cytosol)
   Genes: ABUW_2623

15. 3-hydroxyacyl-CoA dehydratase (3-hydroxyhexadecanoyl-CoA) (ECOAH7), EC 4.2.1.74, 4.2.1.17
   (S)-3-Hydroxyhexadecanoyl-CoA <-> H2O + Trans-Hexadec-2-enoyl-CoA  (cytosol)
   Genes: ABUW_3572 or ABUW_0488 or ABUW_3307 or ABUW_3779

16. 3-hydroxyacyl-CoA dehydrogenase (3-oxohexadecanoyl-CoA) (HACD7i), EC 1.1.1.35, 1.1.1.211
   (S)-3-Hydroxyhexadecanoyl-CoA + NAD+ -> 3-Oxohexadecanoyl-CoA + H+ + NADH  (cytosol)
   Genes: ABUW_1572 or ABUW_0681 or ABUW_3572

17. Fatty-acid-CoA thioesterase (hexadecanoate) (FACOAE160), EC 3.1.2.22, 3.1.2.2
   H2O + Palmitoyl-CoA (n-C16:0CoA) -> CoA + H+ + Hexadecanoate (n-C16:0)  (cytosol)
   Genes: ABUW_0396 or ABUW_2966

18. 3-hydroxyacyl-CoA dehydratase (3-hydroxyoctanoyl-CoA) (ECOAH3), EC 4.2.1.74, 4.2.1.17
   (S)-3-Hydroxyoctanoyl-CoA <-> H2O + Trans-Oct-2-enoyl-CoA  (cytosol)
   Genes: ABUW_3572 or ABUW_0488 or ABUW_3307 or ABUW_3779

19. 3-hydroxyacyl-CoA dehydratase (3-hydroxydodecanoyl-CoA) (ECOAH5), EC 4.2.1.74, 4.2.1.17
   (S)-3-Hydroxydodecanoyl-CoA <-> Trans-Dodec-2-enoyl-CoA + H2O  (cytosol)
   Genes: ABUW_3572 or ABUW_0488 or ABUW_3779

20. 3-hydroxyacyl-CoA dehydrogenase (3-oxooctanoyl-CoA) (HACD3), EC 1.1.1.35, 1.1.1.211
   3-Oxooctanoyl-CoA + H+ + NADH <-> (S)-3-Hydroxyoctanoyl-CoA + NAD+  (cytosol)
   Genes: ABUW_2623

21. 3-hydroxyacyl-CoA dehydrogenase (3-oxooctanoyl-CoA) (HACD3i), EC 1.1.1.35, 1.1.1.211
   (S)-3-Hydroxyoctanoyl-CoA + NAD+ -> 3-Oxooctanoyl-CoA + H+ + NADH  (cytosol)
   Genes: ABUW_1572 or ABUW_0681 or ABUW_3572

22. 3-hydroxyacyl-CoA dehydrogenase (3-oxododecanoyl-CoA) (HACD5), EC 1.1.1.35, 1.1.1.211
   3-Oxododecanoyl-CoA + H+ + NADH <-> (S)-3-Hydroxydodecanoyl-CoA + NAD+  (cytosol)
   Genes: ABUW_2623

23. 3-hydroxyacyl-CoA dehydrogenase (3-oxododecanoyl-CoA) (HACD5i), EC 1.1.1.35, 1.1.1.211
   (S)-3-Hydroxydodecanoyl-CoA + NAD+ -> 3-Oxododecanoyl-CoA + H+ + NADH  (cytosol)
   Genes: ABUW_1572 or ABUW_0681 or ABUW_3572

Genes: ABUW_1674, ABUW_0638, ABUW_0647, ABUW_3573, ABUW_3572, ABUW_0488, ABUW_3307, ABUW_3779, ABUW_0396, ABUW_2966, ABUW_2623, ABUW_1572, ABUW_0681